Reaction: hexadecanoate (MNXM108) + 1,2-Diacyl-sn-glycerol (1,2-di-(11Z)-octadecenoyl, 18:1(11Z)/18:1(11Z)) (MNXM145577) = Triacylglycerol (18:1(11Z)/18:1(11Z)/16:0) (MNXM728750) + H2O (WATER)
Not balanced or not checked.
Compounds:
- hexadecanoate (MNXM108; chebi:7896), C16H31O2, charge -1, SMILES CCCCCCCCCCCCCCCC(=O)[O-]
- 1,2-Diacyl-sn-glycerol (1,2-di-(11Z)-octadecenoyl, 18:1(11Z)/18:1(11Z)) (MNXM145577; biggM:12dgr18111Z18111Z)
- Triacylglycerol (18:1(11Z)/18:1(11Z)/16:0) (MNXM728750; biggM:tag18111Z18111Z160)
- H2O (WATER; mnx:WATER), H2O, charge 0, SMILES [H]O[H]

The same reaction in each source database:
- BiGG: H+ + Hexadecanoate (n-C16:0) + 1,2-Diacyl-sn-glycerol (1,2-di-(11Z)-octadecenoyl, 18:1(11Z)/18:1(11Z)) = H2O H2O + Triacylglycerol (18:1(11Z)/18:1(11Z)/16:0)

Names: Triacylglycerol acylhydrolase (18:1(11Z)/18:1(11Z)/16:0)

Source identifiers: BiGG TAGAH18111Z18111Z160
MetaNetX MNXR104683
